BAY-545
Type: synthetic organic

Targets:
1. A2B receptor [Adora2b] (antagonist; pIC50 6.6; rat; PMID 30576906)
2. A2B receptor [Adora2b] (antagonist; pIC50 6.4; mouse; PMID 30576906)
3. A2B receptor [ADORA2B] (antagonist; pKi 7.0; human; PMID 30576906)